Organism: Vibrio cholerae serotype O1 (strain M66-2)

Sub-pathway: NH(3) and pyruvate from D-alanine
Step 1 of 1: D-amino acid dehydrogenase, gene dadA (VCM66_0744), UniProt C3LT39, EC 1.4.99.-
  a D-alpha-amino acid + A + H2O = a 2-oxocarboxylate + AH2 + NH4(+) [RHEA:18125]
  Cofactors: FAD

Pathway: D-alanine degradation (amino-acid degradation) in Vibrio cholerae serotype O1 (strain M66-2).
